Organism: Homo sapiens
Source: Phospho.ELM

Substrates and sites (2):
- IRF3 (interferon regulatory factor 3): S385 LVEMARVGGASSLENTVDLHI; S386 VEMARVGGASSLENTVDLHIS; PMID 17526488, 14703513
- RELA (RELA proto-oncogene, NF-kB subunit): S536 GLLSGDEDFSSIADMDFSALL; PMID 15489227

Kinase or kinase group: TBK1 (TANK binding kinase 1)
